Type: protein
Organism: Homo sapiens

Curated causal relations that act on it:
1. ARTN (Artemin) up-regulates [this protein] by binding.
  Evidence (PMID 9883723; Homo sapiens, neuron): Here, we report the identification of artemin, a novel member of the gdnf family, and demonstrate that it is the ligand for the former orphan receptor gfralpha3-ret. Artemin can also activate the gfralpha1-ret complex.

Regulated entity: GFRA3
Identifier: O60609
Protein name: GDNF family receptor alpha-3